Signaling pathway diagram
Nicotine exacerbates atherosclerosis through a macrophage-mediated endothelial injury pathway. ChengYu Mao, et al. Aging (Albany NY). 2021 Mar 15;13(5):7627-7643. PMC7993665, F7

Signaling pathway diagram. Nicotine elevated mROS production through binding to nAch receptors on the surface of macrophages. mROS upregulated the expression of TXNIP, which was binded to and inhibited activation of TRX leading to formation of NLRP3 inflammasome. NLRP3 inflammasome was the key to open the process of pyroptosis, which eventually released cytokines, mainly IL-1β, IL-18, caused by GSDMD. Under the influence of nicotine, dysfunction of macrophages mainly manifested in two aspects. One was that nicotine increased LDL-phagocytosis of macrophages, which accelerated the formation of foam cells. The second one was that nicotine activated pyroptosis process through evaluating ROS production to release more cytokines which inducing endothelial injury.

Possible Homo sapiens genes, matched automatically to the figure's text: GSDMD, TXNIP, MROS, NLRP3, IL1B
Possible Mus musculus genes, matched automatically to the figure's text: Gsdmd, Txnip, Nlrp3
